MNXR105827: Y+LAT2 Utilized transport

Reaction: L-histidine [side 1] + Na(+) [side 2] + glycine [side 2] = L-histidine [side 2] + Na(+) [side 1] + glycine [side 1]
Mass and charge balanced. Transport between compartments.
Compounds:
- L-histidine (MNXM1107769; chebi:57595), C6H9N3O2, charge 0, SMILES [NH3+][C@@H](CC1=CNC=N1)C(=O)[O-]
- Na(+) (MNXM27; chebi:29101), Na, charge 1, SMILES [Na+]
- glycine (MNXM29; chebi:57305), C2H5NO2, charge 0, SMILES [NH3+]CC(=O)[O-]

The same reaction in each source database:
- BiGG r1915 (Y+LAT2 Utilized transport): Glycine [cytosol] + Sodium [cytosol] + L-Histidine [extracellular] = L-Histidine [cytosol] + Glycine [extracellular] + Sodium [extracellular]
- VMH r1915: Sodium [extracellular] + Glycine [extracellular] + L-histidine [cytosol] => Sodium [cytosol] + Glycine [cytosol] + L-histidine [extracellular]
